Organism: Cyanobacteria
Source: RegPrecise 3
Regulator type: RNA regulatory element
Genomes: Nostoc sp. PCC 7120 (1 genes); Gloeobacter violaceus PCC 7421 (1 genes); Synechococcus sp. JA-3-3Ab (2 genes)

Regulated gene orthologs, most conserved first:
- COG2119 (Transmembrane protein, COG2119): 2 of 3 genomes (alr1698, CYA_0706)
- ykoY (Membrane protein TerC, possibly involved in tellurium resistance): 1 of 3 genomes (glr4409)

Regulog: yybP-ykoY - Cyanobacteria
Regulator family: RF00080
